The Cereblon (CRBN) Family (TC 8.A.162)

Transporter Classification Database family. Class 8: Accessory Factors Involved in Transport; subclass 8.A: Auxiliary transport proteins. 8 transport systems.

8.A.162.1.1  Cereblon, CRBN, of 442 aas and 0, 1, or 2 TMSs. See family description for function. CRBN determines HSP90 activity toward transmembrane proteins (Heider et al. 2021).
Example: CRBN of Homo sapiens
Protein: CRBN (Q96SW2) - Protein cereblon - Homo sapiens (Human) - Cytoplasm

8.A.162.1.2  Uncharacterized protein of 518 aas.
Example: UP of Dunaliella salina
Protein: KAF5830620.1 - hypothetical protein DUNSADRAFT_14244 - Dunaliella salina

8.A.162.1.3  Uncharacterized protein of 157 aas and 0 or 1 TMS.
Example: UP of Desulfohalobium retbaense
Protein: WP_015751161.1 - hypothetical protein - Desulfohalobium retbaense - 1 TMS

8.A.162.1.4  LON peptidase substrate-binding domain-containing protein of 233 aas and one N-terminal TMS.
Example: Lon domain of Actinocatenispora thailandica
Protein: WP_203961615.1 - LON peptidase substrate-binding domain-containing protein - Actinocatenispora thailandica - 1 TMS

8.A.162.1.5  Protein cereblon isoform X1 of 183 aas and possibly 2 TMSs, one at the N-terminus and one near the C-terminus of the protein.
Example: Cereblon of Octopus sinensis
Protein: XP_029634880 - XP_029634880.1 protein cereblon isoform X1 - Octopus sinensis - 2 TMS

8.A.162.1.6  Uncharacterized protein of 121 aas and possibly one TMS.
Example: UP of Leptospira sarikeiensis
Protein: WP_135648487.1 - hypothetical protein - Leptospira sarikeiensis

8.A.162.1.7  Uncharacterized protein of 181 aas and 1 N-terminal TMS.
Example: UP of Scleropages formosus
Protein: KPP67621.1 - hypothetical protein Z043_113770 - Scleropages formosus - 1 TMS

8.A.162.1.8  Peptidase S16 of 231 aas and 1 N-terminal TMS plus two additional possible TMSs, that might be within two sequential repeat units.
Example: Peptidase S16 of α-proteobacteria bacterium PA2 (algae metagenome)
Protein: OYU68696.1 - peptidase S16 - Alphaproteobacteria bacterium PA2